MNXR102656: Prephytoene diphosphate geranylgeranyl-diphosphategeranylgeranyltransferase

Reaction: diphosphate (MNXM11) + all-trans-phytoene (MNXM1370263) = Prephytoene diphosphate (MNXM731559)
Not balanced or not checked.
Compounds:
- diphosphate (MNXM11; chebi:33019), HO7P2, charge -3, SMILES [H]OP(=O)([O-])OP(=O)([O-])[O-]
- all-trans-phytoene (MNXM1370263; chebi:8191), C40H64, charge 0, SMILES CC(C)=CCC/C(C)=C/CC/C(C)=C/CC/C(C)=C/C=C/C=C(\C)CC/C=C(\C)CC/C=C(\C)CCC=C(C)C
- Prephytoene diphosphate (MNXM731559; biggM:prephytedp)

The same reaction in each source database:
- BiGG PHYTES2 (Prephytoene diphosphate geranylgeranyl-diphosphategeranylgeranyltransferase): Diphosphate + All-trans-Phytoene = Prephytoene diphosphate
- BiGG PHYTES2_1 (Prephytoene diphosphate geranylgeranyl-diphosphategeranylgeranyltransferase): Diphosphate + All-trans-Phytoene = Prephytoene diphosphate
